Organism: Homo sapiens

Regulation collected from pathway and interaction resources:
- FOXP3 (Forkhead box protein P3) regulates transcription of [this gene product] [HTRIdb; PMID 20554955]

Intercellular roles and location: intracellular

Target: AMZ2
Identifier: Q86W34
Protein name: Archaemetzincin-2